Organism: Homo sapiens
Source: CollecTRI2
Regulator class: candidate transcription cofactor
Content: signed links from curated resources and from text mining of abstracts (ExTRI2); counts in brackets are statements of an increase or a decrease

Activated targets (73):
- AKT1 (AKT serine/threonine kinase 1): ExTRI2 (3 up, 0 down); PMID 24916379, 21658387, 23220480
- ARFGAP1 (ARF GTPase activating protein 1): ExTRI2; PMID 22363216
- ATP1A1 (ATPase Na+/K+ transporting subunit alpha 1): ExTRI2; PMID 28120865
- BCL2L11 (BCL2 like 11): ExTRI2; PMID 22539006
- CASP1 (caspase 1): ExTRI2; PMID 28821568
- CCL5 (C-C motif chemokine ligand 5): ExTRI2; PMID 34543438
- CD274 (CD274 molecule): ExTRI2; PMID 37515321
- CDKN1A (cyclin dependent kinase inhibitor 1A): ExTRI2 (6 up, 1 down); PMID 28973420, 26384650, 30712480, 28985749
- CPT1A (carnitine palmitoyltransferase 1A): ExTRI2; PMID 32916992
- CTSB (cathepsin B): ExTRI2; PMID 30536063
- CTSL (cathepsin L): ExTRI2; PMID 30536063
- CXCL2 (C-X-C motif chemokine ligand 2): ExTRI2; PMID 34543438
- CXCL8 (C-X-C motif chemokine ligand 8): ExTRI2; PMID 28553204
- DAPK2 (death associated protein kinase 2): ExTRI2; PMID 30949397, 30022868
- DNAH8 (dynein axonemal heavy chain 8): ExTRI2 (3 up, 0 down); PMID 26758690
- DNM1 (dynamin 1): ExTRI2; PMID 24282027, 30954703
- DRD2 (dopamine receptor D2): ExTRI2; PMID 19667187
- EGFR (epidermal growth factor receptor): ExTRI2; PMID 32709066
- FAS (Fas cell surface death receptor): ExTRI2 (2 up, 0 down); PMID 22567899
- FASLG (Fas ligand): ExTRI2; PMID 22539006
- GLI1 (GLI family zinc finger 1): ExTRI2; PMID 30398148
- GSK3B (glycogen synthase kinase 3 beta): ExTRI2 (2 up, 0 down); PMID 24165324
- HDAC3 (histone deacetylase 3): ExTRI2 (2 up, 0 down); PMID 27798112, 35571235
- HDAC9 (histone deacetylase 9): ExTRI2; PMID 27798112
- HIF1A (hypoxia inducible factor 1 subunit alpha): ExTRI2; PMID 34877935
- HMGB1 (high mobility group box 1): ExTRI2; PMID 36055602
- HTR1A (5-hydroxytryptamine receptor 1A): ExTRI2 (4 up, 0 down); PMID 29305532, 31174552
- IGF2R (insulin like growth factor 2 receptor): ExTRI2; PMID 29253086
- IL1B (interleukin 1 beta): ExTRI2 (6 up, 0 down); PMID 26646749, 22496842, 37037409, 37269951, 37066140, 28821568
- IL6 (interleukin 6): ExTRI2 (5 up, 0 down); PMID 33055242, 22496842, 36675159, 37037409, 34168481, 35292674, 31174552
- LAMP2 (lysosome associated membrane protein 2): ExTRI2 (3 up, 0 down); PMID 29456132
- MAP3K7 (mitogen-activated protein kinase kinase kinase 7): ExTRI2; PMID 28553204
- MAPK1 (mitogen-activated protein kinase 1): ExTRI2; PMID 20074637
- MAPT (microtubule associated protein tau): ExTRI2 (2 up, 0 down); PMID 22303461, 26014385, 26268594, 24113872, 22528366, 32714591, 33915162, 19041274 and 8 more
- MFN2 (mitofusin 2): ExTRI2; PMID 37904222
- NFATC2 (nuclear factor of activated T cells 2): ExTRI2; PMID 37037409, 33055242, 34168481
- NLRC4 (NLR family CARD domain containing 4): ExTRI2 (5 up, 0 down); PMID 28821568, 34848837
- NOS2 (nitric oxide synthase 2): ExTRI2 (2 up, 0 down); PMID 37037409, 22302802
- NR0B2 (nuclear receptor subfamily 0 group B member 2): ExTRI2; PMID 34229656
- PAK6 (p21 (RAC1) activated kinase 6): ExTRI2; PMID 33915162, 26375402
- PGP (phosphoglycolate phosphatase): ExTRI2; PMID 37970545
- PIAS1 (protein inhibitor of activated STAT 1): ExTRI2; PMID 34229656
- PTGS2 (prostaglandin-endoperoxide synthase 2): ExTRI2 (3 up, 0 down); PMID 27863501, 26646749, 24360742, 36675159
- PTPA (protein phosphatase 2 phosphatase activator): ExTRI2; PMID 26894577
- RAB10 (RAB10, member RAS oncogene family): ExTRI2 (13 up, 2 down); PMID 29562525, 33459343, 35071308, 32709066, 37269951, 37066140, 32250352, 36750568 and 30 more
- RAB12 (RAB12, member RAS oncogene family): ExTRI2 (4 up, 0 down); PMID 38110354, 33135724, 29743203, 35776681, 34515301, 35580815, 37625589, 33600829 and 1 more
- RAB29 (RAB29, member RAS oncogene family): ExTRI2; PMID 29336357, 36896008, 38110354, 33523017, 29223392, 37365944
- RAB35 (RAB35, member RAS oncogene family): ExTRI2; PMID 29439717, 33367571, 29127256, 35776681, 27509057
- RAB8A (RAB8A, member RAS oncogene family): ExTRI2 (2 up, 0 down); PMID 32017888, 32709066, 33459343, 37163109, 30483055, 29127256, 31428781, 34914695 and 8 more
- RGS2 (regulator of G protein signaling 2): ExTRI2; PMID 24794857
- RILPL1 (Rab interacting lysosomal protein like 1): ExTRI2; PMID 38091401, 29125462
- RIPK1 (receptor interacting serine/threonine kinase 1): ExTRI2; PMID 29891719
- RIPK2 (receptor interacting serine/threonine kinase 2): ExTRI2; PMID 27830463
- SLC1A2 (solute carrier family 1 member 2): ExTRI2 (2 up, 0 down); PMID 37371062, 35596783
- SLC1A3 (solute carrier family 1 member 3): ExTRI2; PMID 37371062
- SLC25A27 (solute carrier family 25 member 27): ExTRI2; PMID 22736029
- SLTM (SAFB like transcription modulator): ExTRI2; PMID 21220347
- SOD2 (superoxide dismutase 2): ExTRI2; PMID 31102768
- SPAG9 (sperm associated antigen 9): ExTRI2; PMID 35580815, 32036294
- SYNGR3 (synaptogyrin 3): ExTRI2; PMID 36624932
- TFEB (transcription factor EB): ExTRI2 (2 up, 0 down); PMID 34313548
- TGFB1 (transforming growth factor beta 1): ExTRI2 (2 up, 0 down); PMID 37672887, 31085228
- THBS1 (thrombospondin 1): ExTRI2; PMID 37672887
- TLX2 (T cell leukemia homeobox 2): ExTRI2; PMID 25609428
- TNF (tumor necrosis factor): ExTRI2 (9 up, 2 down); PMID 33055242, 22496842, 32916992, 24117733, 34168481, 37269951, 37066140, 30645642 and 2 more
- TP53 (tumor protein p53): ExTRI2 (2 up, 0 down); PMID 28973420, 26384650, 37445652, 36055602
- TRAF6 (TNF receptor associated factor 6): ExTRI2; PMID 29875204
- UCP2 (uncoupling protein 2): ExTRI2; PMID 24251413
- VCAM1 (vascular cell adhesion molecule 1): ExTRI2 (2 up, 0 down); PMID 24788225
- VEGFA (vascular endothelial growth factor A): ExTRI2; PMID 37970545
- VGF (VGF nerve growth factor inducible): ExTRI2; PMID 36905628
- VPS35 (VPS35 retromer complex component): ExTRI2; PMID 33526455, 23395371
- WASF2 (WASP family member 2): ExTRI2 (2 up, 0 down); PMID 32247534, 29760073

Repressed targets (48):
- AGER (advanced glycosylation end-product specific receptor): ExTRI2 (0 up, 2 down); PMID 29387348
- AGFG1 (ArfGAP with FG repeats 1): ExTRI2; PMID 29305429, 29439717, 34077533, 31663853, 33367571, 30709905, 32581693, 32709066 and 7 more
- ATP13A2 (ATPase cation transporting 13A2): ExTRI2 (0 up, 2 down); PMID 26251043
- AXIN2 (axin 2): ExTRI2; PMID 28103901
- BAX (BCL2 associated X, apoptosis regulator): ExTRI2 (1 up, 1 down); PMID 37970545, 30645642
- BDNF (brain derived neurotrophic factor): ExTRI2; PMID 31174552
- BECN1 (beclin 1): ExTRI2 (0 up, 2 down); PMID 29875204, 35499056
- CADPS2 (calcium dependent secretion activator 2): ExTRI2, SIGNOR (3 up, 1 down); PMID 28647363, 23472874
- CASP3 (caspase 3): ExTRI2 (2 up, 1 down); PMID 37970545, 37445652, 36055602
- CASP9 (caspase 9): ExTRI2; PMID 37970545
- CLTC (clathrin heavy chain): ExTRI2; PMID 30954703
- CTNNB1 (catenin beta 1): ExTRI2 (0 up, 2 down); PMID 28103901
- CX3CR1 (C-X3-C motif chemokine receptor 1): ExTRI2 (1 up, 2 down); PMID 27378696, 37300531, 32247534
- CXCL10 (C-X-C motif chemokine ligand 10): ExTRI2 (1 up, 1 down); PMID 34543438, 24117733
- DLG4 (discs large MAGUK scaffold protein 4): ExTRI2 (2 up, 1 down); PMID 28487191
- DNM1L (dynamin 1L): ExTRI2 (2 up, 1 down); PMID 37445652, 22228096, 27023913
- DROSHA (drosha ribonuclease III): ExTRI2; PMID 29545743
- EPO (erythropoietin): ExTRI2 (1 up, 1 down); PMID 27872856
- FOXO1 (forkhead box O1): ExTRI2; PMID 24916379
- FOXP3 (forkhead box P3): ExTRI2; PMID 26067490
- GBA1 (glucosylceramidase beta 1): ExTRI2 (0 up, 2 down); PMID 35805938, 34419621, 33881531, 32353202, 27539321, 32499675, 33526455
- GRIA1 (glutamate ionotropic receptor AMPA type subunit 1): ExTRI2; PMID 34530877
- GRN (granulin precursor): ExTRI2 (3 up, 1 down); PMID 24652679
- GSTP1 (glutathione S-transferase pi 1): ExTRI2 (2 up, 1 down); PMID 22652643
- HAVCR1 (hepatitis A virus cellular receptor 1): ExTRI2; PMID 22230652
- MAP1B (microtubule associated protein 1B): ExTRI2 (0 up, 2 down); PMID 38020716, 31277379
- MCU (mitochondrial calcium uniporter): ExTRI2 (0 up, 3 down); PMID 29038245
- MEF2D (myocyte enhancer factor 2D): ExTRI2; PMID 27798112
- MICU1 (mitochondrial calcium uptake 1): ExTRI2; PMID 29038245
- MIR335 (microRNA 335): ExTRI2; PMID 34211970
- MMP2 (matrix metallopeptidase 2): ExTRI2 (1 up, 1 down); PMID 24652679, 31085228
- NEFL (neurofilament light chain): ExTRI2 (1 up, 1 down); PMID 36780781
- NFATC1 (nuclear factor of activated T cells 1): ExTRI2; PMID 37300531
- NFE2L2 (NFE2 like bZIP transcription factor 2): ExTRI2 (0 up, 2 down); PMID 36596520, 26526034
- NPY (neuropeptide Y): ExTRI2; PMID 28168579
- ORAI2 (ORAI calcium release-activated calcium modulator 2): ExTRI2; PMID 31166814
- POSTN (periostin): ExTRI2; PMID 37796808
- PTK2 (protein tyrosine kinase 2): ExTRI2 (1 up, 3 down); PMID 27790061, 26365310
- RAB7A (RAB7A, member RAS oncogene family): ExTRI2 (1 up, 1 down); PMID 35499056, 37300531, 30709905
- RAB7B (RAB7B, member RAS oncogene family): ExTRI2 (1 up, 1 down); PMID 25080504
- RAC1 (Rac family small GTPase 1): ExTRI2 (3 up, 3 down); PMID 29336357, 25427558, 21454543, 36605588
- RAPGEF3 (Rap guanine nucleotide exchange factor 3): ExTRI2; PMID 32111741
- SLC8B1 (solute carrier family 8 member B1): ExTRI2; PMID 29038245
- SNCA (synuclein alpha): ExTRI2 (17 up, 17 down); PMID 20074637, 31881263, 34918781, 29479569, 37674036, 30927072, 29855356, 34306319 and 33 more
- TAC1 (tachykinin precursor 1): ExTRI2; PMID 28168579
- TH (tyrosine hydroxylase): ExTRI2; PMID 37958569, 36409355, 29386392
- TTBK2 (tau tubulin kinase 2): ExTRI2; PMID 33653948
- XBP1 (X-box binding protein 1): ExTRI2; PMID 34229656

Targets with no sign in the literature, given a positive sign by the database's default rules (60):
- ANXA1 (annexin A1): ExTRI2; PMID 23472874
- ATP2A3 (ATPase sarcoplasmic/endoplasmic reticulum Ca2+ transporting 3): ExTRI2; PMID 31046837
- BBC3 (BCL2 binding component 3): ExTRI2; PMID 37445652
- BCL2 (BCL2 apoptosis regulator): ExTRI2; PMID 25446991
- CACNA1A (calcium voltage-gated channel subunit alpha1 A): ExTRI2; PMID 27242426
- CAV1 (caveolin 1): ExTRI2; PMID 27242426
- CDC42EP3 (CDC42 effector protein 3): ExTRI2; PMID 33915162
- CFL1 (cofilin 1): ExTRI2; PMID 34918122
- CHGB (chromogranin B): ExTRI2; PMID 33915162
- CKMT1B (creatine kinase, mitochondrial 1B): ExTRI2; PMID 21370995
- CPNE8 (copine 8): ExTRI2; PMID 23472874
- CTSS (cathepsin S): ExTRI2; PMID 35732154
- DRD1 (dopamine receptor D1): ExTRI2; PMID 24167564, 28582422
- EIF4EBP1 (eukaryotic translation initiation factor 4E binding protein 1): ExTRI2; PMID 23082216
- EZR (ezrin): ExTRI2; PMID 17447891
- FLNC (filamin C): ExTRI2; PMID 21551065
- FSCN1 (fascin actin-bundling protein 1): ExTRI2; PMID 34918122
- HLA-A (major histocompatibility complex, class I, A): ExTRI2; PMID 35732154
- HSPA4 (heat shock protein family A (Hsp70) member 4): ExTRI2; PMID 30460108
- HSPA8 (heat shock protein family A (Hsp70) member 8): ExTRI2; PMID 26526034
- JUN (Jun proto-oncogene, AP-1 transcription factor subunit): ExTRI2; PMID 37445652
- LARS1 (leucyl-tRNA synthetase 1): ExTRI2; PMID 30411383
- MAP2K6 (mitogen-activated protein kinase kinase 6): ExTRI2; PMID 33915162
- MAP7 (microtubule associated protein 7): ExTRI2; PMID 23472874
- MARK1 (microtubule affinity regulating kinase 1): ExTRI2; PMID 25854701
- MATK (megakaryocyte-associated tyrosine kinase): ExTRI2; PMID 33915162
- MDM2 (MDM2 proto-oncogene): ExTRI2; PMID 28973420
- MEG3 (maternally expressed 3): ExTRI2; PMID 34643842
- MSN (moesin): ExTRI2; PMID 17447891, 22301813
- MUL1 (mitochondrial E3 ubiquitin protein ligase 1): ExTRI2; PMID 31821596
- NANOG (Nanog homeobox): ExTRI2; PMID 31373835
- NGDN (neuroguidin): ExTRI2; PMID 23082216
- NSF (N-ethylmaleimide sensitive factor, vesicle fusing ATPase): ExTRI2; PMID 26758690
- NUCLEOLIN (nucleolin multifunctional protein): ExTRI2; PMID 30460108
- NUP62 (nucleoporin 62): ExTRI2; PMID 22230652
- OPA1 (OPA1 mitochondrial dynamin like GTPase): ExTRI2; PMID 24282027
- ORAI3 (ORAI calcium release-activated calcium modulator 3): ExTRI2; PMID 31166814
- PDE4A (phosphodiesterase 4A): ExTRI2; PMID 30368241
- PINK1 (PTEN induced kinase 1): ExTRI2; PMID 37445652
- PLD4 (phospholipase D family member 4): ExTRI2; PMID 35732154
- RAB1A (RAB1A, member RAS oncogene family): ExTRI2; PMID 33367571
- RAB32 (RAB32, member RAS oncogene family): ExTRI2; PMID 37903812, 31552791
- RAB3A (RAB3A, member RAS oncogene family): ExTRI2; PMID 37546777
- RAB43 (RAB43, member RAS oncogene family): ExTRI2; PMID 33367571, 35776681, 29127256
- RDX (radixin): ExTRI2; PMID 17447891
- RMDN2 (regulator of microtubule dynamics 2): ExTRI2; PMID 20659558
- SEC16A (SEC16 homolog A, endoplasmic reticulum export factor): ExTRI2; PMID 25201882
- SH3GL2 (SH3 domain containing GRB2 like 2, endophilin A1): ExTRI2; PMID 25501810, 33915162, 24778241
- SLC6A3 (solute carrier family 6 member 3): ExTRI2; PMID 35453631, 35241697
- SNAPIN (SNAP associated protein): ExTRI2; PMID 23949442
- SQSTM1 (sequestosome 1): ExTRI2; PMID 29519959
- SRR (serine racemase): ExTRI2; PMID 32985472
- STK24 (serine/threonine kinase 24): ExTRI2; PMID 20949042
- STK25 (serine/threonine kinase 25): ExTRI2; PMID 20949042
- STK3 (serine/threonine kinase 3): ExTRI2; PMID 20949042
- SYN1 (synapsin I): ExTRI2; PMID 31148170
- TAOK3 (TAO kinase 3): ExTRI2; PMID 20949042
- TLR4 (toll like receptor 4): ExTRI2; PMID 22342962
- TNFAIP3 (TNF alpha induced protein 3): ExTRI2; PMID 27863501
- UHRF2 (ubiquitin like with PHD and ring finger domains 2): ExTRI2; PMID 23472874

Regulator: LRRK2 (leucine rich repeat kinase 2)
